Reaction: 3 S-adenosyl-L-methionine zwitterion (CHEBI:59789) + L-lysinium residue (CHEBI:29969) => 3 S-adenosyl-L-homocysteine zwitterion (CHEBI:57856) + N(6),N(6),N(6)-trimethyl-L-lysine residue (CHEBI:61961) + 3 hydron (CHEBI:15378)

Catalytic residues:
- Tyr287 (Tyr287 in PDB 1mlv chain A, CATH 3.90.1410.10): activator, proton acceptor, proton donor

Mechanism proposal 1 (rating 3 of 3): The ionised form of Tyr 287 deprotonates the -NH3+ group of Lys 14 (on the large subunit of Rubisco). The resulting Lys-NH2 group can then attack the methyl group of the AdoMet sulphonium cation. It is proposed that the pKa of Tyr 287 is depressed (so allowing it to be present in the ionised form which can act as a general base) by the proximity of two positively charged groups: the AdoMet sulfonium cation and the epsilon-ammonium group of the substrate lysine.
Step 1. The unprotonated form of Tyr287 deprotonates the ammonium group of Lys14.
Step 2. In an SN2 reaction the primary amine group of Lys14 attacks the methyl group of SAM.
Step 3. Tyr287 is deprotonated.
Step 4. Tyr287 deprotonates the secondary ammonium of the Lys14
Step 5. In an SN2 reaction Lys14 attacks the methyl group of SAM to form a tertiary amine and SAH.
Step 6. Tyr287 is deprotonated.
Step 7. Tyr287 deprotonates the tertiary amine of Lys14.
Step 8. In an SN2 reaction the tertiary amine of Lys14 attacks SAM, forming the quaternary amine product and SAH.
Step 9. In an inferred reaction step Tyr287 is deprotonated to regenerate the native state of the enzyme.
Chemical components: inferred reaction step, overall product formed, bimolecular nucleophilic substitution, native state of enzyme regenerated, overall reactant used, proton transfer, intramolecular nucleophilic substitution
References: (PMID:12372303); (PMID:17429949)

The enzyme is [ribulose-bisphosphate carboxylase]-lysine N-methyltransferase (EC 2.1.1.127), M-CSA entry 604. Reference protein: RBCMT (Q43088) of Pisum sativum (Garden pea) (Lathyrus oleraceus).
Ribulose-1,5-bisphosphate carboxylase-oxygenase large subunit N-methyltransferase enzymes (LSMTs) uses S-adenosyl methionine to methylate Lys 14 of the Rubisco large subunit. Lys 14 is situated in the flexible N-terminal tail of the large subunit, and the precise role of its methylation is not clear. It does not affect the activity of Rubisco but may be involved in targeting other proteins to interact with the tail.
